Ortholog: calmodulin-lysine N-methyltransferase
KEGG ortholog K18826
Symbol: CAMKMT
EC: 2.1.1.60

[Reactions catalysed]
* Protein lysine + S-Adenosyl-L-methionine <=> Protein N6-methyl-L-lysine + S-Adenosyl-L-homocysteine (R03875)
* S-Adenosyl-L-methionine + Protein N6-methyl-L-lysine <=> S-Adenosyl-L-homocysteine + Protein N6,N6-dimethyl-L-lysine (R04866)
* S-Adenosyl-L-methionine + Protein N6,N6-dimethyl-L-lysine <=> S-Adenosyl-L-homocysteine + Protein N6,N6,N6-trimethyl-L-lysine (R04867)

[Pathways]
* Lysine degradation (map00310)
* Metabolic pathways (map01100)

[Functional classification]
* Enzymes > 2. Transferases > 2.1  Transferring one-carbon groups > 2.1.1  Methyltransferases > 2.1.1.60  calmodulin-lysine N-methyltransferase

[Genes in model organisms]
* Homo sapiens (human): CAMKMT
* Mus musculus (house mouse): Camkmt
* Drosophila melanogaster (fruit fly): CG10947
* Arabidopsis thaliana (thale cress): AT4G35987
* Rattus norvegicus (rat): Camkmt
* Danio rerio (zebrafish): camkmt
* Oryza sativa japonica (Japanese rice): 4332225

[Cross-references]
* GO: 0018025

[References]
* Magnani R et al. Calmodulin methyltransferase is an evolutionarily conserved enzyme that trimethylates Lys-115 in calmodulin. Nat Commun 1:43 (2010) doi:10.1038/ncomms1044
